OptFlux repository model iOD907: Carbon fixation in photosynthetic organisms and Carbon fixation pathways in prokaryotes and Citrate cycle (TCA cycle) and Glyoxylate and dicarboxylate metabolism and Methane metabolism and Pyruvate metabolism
Organism: Kluyveromyces lactis NRRL Y-1140
2 reactions and 3 genes.

- C00003 NAD+ + C00149 (S)-Malate <=> C00036 Oxaloacetate + C00004 NADH + C00080 H+ in the cytoplasmic. R00342 C3 ((S)-Malate+NAD+<=>Oxaloacetate+NADH+H+) (EC 1.1.1.299, 1.1.1.37), encoded by MDH1_KLULA_KLLA0F25960g or MDH2_KLULA_KLLA0E07525g or MDH3_KLULA_KLLA0F17050g.
- C00003 NAD+ + C00149 (S)-Malate <=> C00036 Oxaloacetate + C00004 NADH + C00080 H+ in the mitochondrial. R00342 C4 ((S)-Malate+NAD+<=>Oxaloacetate+NADH+H+) (EC 1.1.1.37), encoded by MDH1_KLULA_KLLA0F25960g or MDH2_KLULA_KLLA0E07525g or MDH3_KLULA_KLLA0F17050g.

Genes: MDH1_KLULA_KLLA0F25960g, MDH2_KLULA_KLLA0E07525g, MDH3_KLULA_KLLA0F17050g